si:dkey-242e21.4 (ZFIN:ZDB-GENE-100921-86)
GO-CAM causal activity model. Organism: Danio rerio.

Annotated activities:
- cfap418 acts causally upstream of or within Kupffer's vesicle development [mutant phenotype: PMID 27008867]
- cfap418 acts causally upstream of or within melanosome transport [mutant phenotype: PMID 27008867]